NAChR signaling in intestinal stem cell function
The Coordinated Activities of nAChR and Wnt Signaling Regulate Intestinal Stem Cell Function in Mice. Toshio Takahashi, et al. Int J Mol Sci. 2018 Mar;19(3):738. PMC5877599, F10

Model depicting the proposed role of nAChR signaling in intestinal stem cell function. Non-neuronal ACh activates the nicotinic receptor α2/β4 localized in the Paneth cells to modulate the expression levels of Wnt5a and/or Wnt9b. The Wnts then mediate Wnt pathway activity through various frizzled receptors. Eventually, proliferation and differentiation of stem cells are enhanced.

Possible Homo sapiens genes, matched automatically to the figure's text: FZD4, FZD10, FZD3, NFS1, FZD7, FZD9, FZD1, FZD2, WNT9B, FZD5, FGFR3, FZD6, FZD8, WNT5A
